Caption: eATP perception by AtDORN1 at the root epidermal plasma membrane could be upstream of AtANN1 via production of extracellular ROS. Perception of eATP by AtDORN1 activates as yet unknown Ca2+ influx channels. AtDORN1 could phosphorylate an NADPH oxidase (AtRBOHC and AtRBOHD being the most likely candidates) with its kinase domain (KD) and the NADPH oxidase could also be activated by [Ca2+]cyt at its EF hands. This would result in production of extracellular hydroxyl radicals that could readily be converted to peroxide (H2O2) or hydroxyl radicals [,]. These could promote AtANN1-mediated Ca2+ influx. Peroxide could enter the cytosol through aquaporins (AQP) [], which could account for eATP-induced intracellular ROS accumulation. The latter is the clearest point for the divergence between eATP and eADP pathways. Decoding of [Ca2+]cyt as a second messenger leads ultimately to a nuclear transcriptional response that can be impaired in Atann1. The position of AtP2K2 in such a pathway has yet to be tested. This original figure was created with BioRender.com.
Paper: Annexin 1 Is a Component of eATP-Induced Cytosolic Calcium Elevation in Arabidopsis thaliana Roots. Amirah Mohammad-Sidik, et al. Int J Mol Sci. 2021 Jan;22(2):494. PMC7825420, Figure 11
Pathway figure: eATP perception by AtDORN1 at the root epidermal plasma membrane could be upstream of AtANN1 via production of extracellular ROS
